A biochemical reaction

Equation
CMP + H2O <=> Cytosine + D-Ribose 5-phosphate

Compounds
H2O (C00001, H2O)
CMP (C00055, C9H14N3O8P)
D-Ribose 5-phosphate (C00117, C5H11O8P)
Cytosine (C00380, C4H5N3O)

Substrate-product pairs
CMP / Cytosine (RC00063)
CMP / D-Ribose 5-phosphate (RC00318)

Pathways
Pyrimidine metabolism (map00240)
Metabolic pathways (map01100)
Nucleotide metabolism (map01232)

Name of this reaction: cytidine-5'-monophosphate phosphoribohydrolase
KEGG reaction R00510

Enzymes
pyrimidine-5'-nucleotide nucleosidase (EC 3.2.2.10)

Orthologs
pyrimidine/purine-5'-nucleotide nucleosidase (ppnN, K06966): E. coli ppnN

Cross-references
RHEA: 30078
